One subsystem of Feist2014 - Geobacter metallireducens GS-15 metabolism (BioModels MODEL2204190002), a genome-scale metabolic model of Geobacter metallireducens: 119 reactions and 48 genes.

1. D-alanine-D-alanine ligase, EC 6.3.2.4
   2 D-Alanine + ATP -> ADP + D-Alanyl-D-alanine + H+ + Phosphate  (cytosol)
   Genes: Gmet_0415

2. UDP-N-acetylmuramoyl-L-alanyl-D-glutamyl-meso-2,6-diaminopimeloyl-D-alanyl-D-alanine synthetase, EC 6.3.2.15
   D-Alanyl-D-alanine + ATP + UDP-N-acetylmuramoyl-L-alanyl-D-gamma-glutamyl-meso-2,6-diaminopimelate -> ADP + H+ + Phosphate + UDP-N-acetylmuramoyl-L-alanyl-D-glutamyl-meso-2,6-diaminopimeloyl-D-alanyl-D-alanine  (cytosol)
   Genes: Gmet_0408

3. phospho-N-acetylmuramoyl-pentapeptide-transferase (meso-2,6-diaminopimelate), EC 2.7.8.13
   Undecaprenyl phosphate + UDP-N-acetylmuramoyl-L-alanyl-D-glutamyl-meso-2,6-diaminopimeloyl-D-alanyl-D-alanine -> Undecaprenyl-diphospho-N-acetylmuramoyl-L-alanyl-D-glutamyl-meso-2,6-diaminopimeloyl-D-alanyl-D-alanine + UMP  (cytosol)
   Genes: Gmet_0409

4. UDP-N-acetylglucosamine-N-acetylmuramyl-(pentapeptide)pyrophosphoryl-undecaprenol N-acetylglucosamine transferase, EC 2.4.1.227
   UDP-N-acetyl-D-glucosamine + Undecaprenyl-diphospho-N-acetylmuramoyl-L-alanyl-D-glutamyl-meso-2,6-diaminopimeloyl-D-alanyl-D-alanine -> H+ + Undecaprenyl-diphospho-N-acetylmuramoyl-(N-acetylglucosamine)-L-ala-D-glu-meso-2,6-diaminopimeloyl-D-ala-D-ala + UDP  (cytosol)
   Genes: Gmet_0412

5. Fatty acid (dodecanoate) transport via facilitated irreversible diffusion (extracellular to periplasm)
   Dodecanoate (n-C12:0) [extra-organism] -> Dodecanoate (n-C12:0) [periplasm]
   Genes: Gmet_1535

6. glucosamine-1-phosphate N-acetyltransferase, EC 2.3.1.157
   Acetyl-CoA + D-Glucosamine 1-phosphate -> N-Acetyl-D-glucosamine 1-phosphate + CoA + H+  (cytosol)
   Genes: Gmet_0103

7. UDP-N-acetylglucosamine diphosphorylase, EC 2.7.7.23
   N-Acetyl-D-glucosamine 1-phosphate + H+ + UTP -> Diphosphate + UDP-N-acetyl-D-glucosamine  (cytosol)
   Genes: Gmet_0103

8. UDP-N-acetylglucosamine:undecaprenylphosphate N-acetylglucosamine -1-phosphate transferase
   UDP-N-acetyl-D-glucosamine + Undecaprenyl phosphate -> UMP + Undecaprenyl diphospho N-acetyl-glucosamine  (cytosol)
   Genes: Gmet_1505 or Gmet_2161

9. UDP-N-acetylglucosamine 2-epimerase, EC 5.1.3.14
   UDP-N-acetyl-D-glucosamine <-> UDP-N-acetyl-D-mannosamine  (cytosol)
   Genes: Gmet_1489 or Gmet_1504

10. UDP-N-acetyl-D-mannosamine oxidoreductase, EC 1.1.1.336
   H2O + 2 NAD+ + UDP-N-acetyl-D-mannosamine -> 3 H+ + 2 NADH + UDP-N-acetyl-D-mannosaminouronate  (cytosol)
   Genes: Gmet_1994

11. UDP-N-acetylglucosamine 1-carboxyvinyltransferase, EC 2.5.1.7
   Phosphoenolpyruvate + UDP-N-acetyl-D-glucosamine -> Phosphate + UDP-N-acetyl-3-O-(1-carboxyvinyl)-D-glucosamine  (cytosol)
   Genes: Gmet_0382

12. UDP-N-acetylenolpyruvoylglucosamine reductase, EC 1.1.1.158
   H+ + NADPH + UDP-N-acetyl-3-O-(1-carboxyvinyl)-D-glucosamine -> NADP+ + UDP-N-acetylmuramate  (cytosol)
   Genes: Gmet_0414

13. UDP-N-acetylmuramoyl-L-alanine synthetase, EC 6.3.2.8
   L-Alanine + ATP + UDP-N-acetylmuramate -> ADP + H+ + Phosphate + UDP-N-acetylmuramoyl-L-alanine  (cytosol)
   Genes: Gmet_0413

14. UDP-N-acetylmuramoyl-L-alanyl-D-glutamate synthetase, EC 6.3.2.9
   ATP + D-Glutamate + UDP-N-acetylmuramoyl-L-alanine -> ADP + H+ + Phosphate + UDP-N-acetylmuramoyl-L-alanyl-D-glutamate  (cytosol)
   Genes: Gmet_0410

15. UDP-N-acetylmuramoyl-L-alanyl-D-glutamyl-meso-2,6-diaminopimelate synthetase, EC 6.3.2.13
   meso-2,6-Diaminoheptanedioate + ATP + UDP-N-acetylmuramoyl-L-alanyl-D-glutamate -> ADP + H+ + Phosphate + UDP-N-acetylmuramoyl-L-alanyl-D-gamma-glutamyl-meso-2,6-diaminopimelate  (cytosol)
   Genes: Gmet_0407

16. glucose-1-phosphate thymidylyltransferase, EC 2.7.7.24
   dTTP + D-Glucose 1-phosphate + H+ -> dTDPglucose + Diphosphate  (cytosol)
   Genes: Gmet_0924

17. dTDPglucose 4,6-dehydratase, EC 4.2.1.46
   dTDPglucose -> dTDP-4-dehydro-6-deoxy-D-glucose + H2O  (cytosol)
   Genes: Gmet_2473

18. dTDP-4-dehydrorhamnose 3,5-epimerase, EC 5.1.3.13
   dTDP-4-dehydro-6-deoxy-D-glucose <-> dTDP-4-dehydro-6-deoxy-L-mannose  (cytosol)
   Genes: Gmet_0925

19. dTDP-4-dehydrorhamnose reductase, EC 1.1.1.133
   dTDP-L-rhamnose + NADP+ <-> dTDP-4-dehydro-6-deoxy-L-mannose + H+ + NADPH  (cytosol)
   Genes: Gmet_2472

20. UTP-glucose-1-phosphate uridylyltransferase, EC 2.7.7.9
   D-Glucose 1-phosphate + H+ + UTP <-> Diphosphate + UDPglucose  (cytosol)
   Genes: Gmet_1159

21. UDPglucose 6-dehydrogenase, EC 1.1.1.22
   H2O + 2 NAD+ + UDPglucose -> 3 H+ + 2 NADH + UDP-D-glucuronate  (cytosol)
   Genes: Gmet_1430

22. glutamine-fructose-6-phosphate transaminase, EC 2.6.1.16
   D-Fructose 6-phosphate + L-Glutamine -> D-Glucosamine 6-phosphate + L-Glutamate  (cytosol)
   Genes: Gmet_1487 or Gmet_0104

23. phosphoglucosamine mutase, EC 5.4.2.10
   D-Glucosamine 1-phosphate <-> D-Glucosamine 6-phosphate  (cytosol)
   Genes: Gmet_1886

24. glutamate racemase, EC 5.1.1.3
   D-Glutamate <-> L-Glutamate  (cytosol)
   Genes: Gmet_0547

25. Hexadecanoate transport via facilitated irreversible diffusion (extracellular to periplasm)
   Hexadecanoate (n-C16:0) [extra-organism] -> Hexadecanoate (n-C16:0) [periplasm]
   Genes: Gmet_1535

26. Hexadecenoate transport via facilitated irreversible diffusion (extracellular to periplasm)
   Hexadecenoate (n-C16:1) [extra-organism] -> Hexadecenoate (n-C16:1) [periplasm]
   Genes: Gmet_1535

27. mannose-1-phosphate guanylyltransferase, EC 2.7.7.13
   GTP + H+ + D-Mannose 1-phosphate -> GDP-D-mannose + Diphosphate  (cytosol)
   Genes: Gmet_3178

28. GDP-D-mannose dehydratase, EC 4.2.1.47
   GDP-D-mannose -> GDP-4-dehydro-6-deoxy-D-mannose + H2O  (cytosol)
   Genes: Gmet_1488 or Gmet_1311

29. GDP-4-dehydro-6-deoxy-D-mannose epimerase, EC 5
   GDP-4-dehydro-6-deoxy-D-mannose -> GDP-4-oxo-L-fucose  (cytosol)
   Genes: Gmet_1312

30. GDP-4-oxo-L-fucose reductase, EC 1.1.1.271
   GDP-4-oxo-L-fucose + H+ + NADPH -> GDP-L-fucose + NADP+  (cytosol)
   Genes: Gmet_1312

31. mannose-1-phosphate guanylyltransferase (GDP), EC 2.7.7.22
   GDP + H+ + D-Mannose 1-phosphate -> GDP-D-mannose + Phosphate  (cytosol)
   Genes: Gmet_1104

32. Octadecanoate transport via facilitated irreversible diffusion (extracellular to periplasm)
   octadecanoate (n-C18:0) [extra-organism] -> octadecanoate (n-C18:0) [periplasm]
   Genes: Gmet_1535

33. Octadecenoate (n-C18:1) transport via facilitated irreversible diffusion (extracellular to periplasm)
   octadecenoate (n-C18:1) [extra-organism] -> octadecenoate (n-C18:1) [periplasm]
   Genes: Gmet_1535

34. Poly glutamate synthesis Reaction
   ATP + D-Glutamate -> ADP + Phosphate + Poly-gamma-D-glutamate  (cytosol)
   Genes: Gmet_3529

35. Tetradecanoate transport via facilitated irreversible diffusion (extracellular to periplasm)
   tetradecanoate (n-C14:0) [extra-organism] -> tetradecanoate (n-C14:0) [periplasm]
   Genes: Gmet_1535

36. Tetradecenoate transport via facilitated irreversible diffusion (extracellular to periplasm)
   tetradecenoate (n-C14:1) [extra-organism] -> tetradecenoate (n-C14:1) [periplasm]
   Genes: Gmet_1535

37. undecaprenyl-diphosphatase, EC 3.6.1.27
   H2O + Undecaprenyl diphosphate -> H+ + Phosphate + Undecaprenyl phosphate  (cytosol)
   Genes: Gmet_3133 or Gmet_0690

38. undecaprenyl-diphosphatase (periplasm), EC 3.6.1.27
   H2O + Undecaprenyl diphosphate -> H+ + Phosphate + Undecaprenyl phosphate  (periplasm)
   Genes: Gmet_0690 or Gmet_3133

39. 3-hydroxyacyl-[acyl-carrier-protein] dehydratase (n-C10:0), EC 4.2.1.60
   (R)-3-Hydroxydecanoyl-[acyl-carrier protein] -> H2O + trans-Dec-2-enoyl-[acyl-carrier protein]  (cytosol)
   Genes: Gmet_2354 or Gmet_1697

40. enoyl-[acyl-carrier-protein] reductase (NADH) (n-C10:0), EC 1.3.1.9
   H+ + NADH + trans-Dec-2-enoyl-[acyl-carrier protein] -> Decanoyl-ACP (n-C10:0ACP) + NAD+  (cytosol)
   Genes: Gmet_2558

41. 3-oxoacyl-[acyl-carrier-protein] synthase (n-C12:0), EC 2.3.1.41
   Decanoyl-ACP (n-C10:0ACP) + H+ + Malonyl-[acyl-carrier protein] -> 3-Oxododecanoyl-[acyl-carrier protein] + acyl carrier protein + CO2  (cytosol)
   Genes: Gmet_1695 or Gmet_1603 or Gmet_1599 or Gmet_3272

42. acyl-[acyl-carrier-protein] synthetase (n-C14:0), EC 6.2.1.20
   acyl carrier protein + ATP + tetradecanoate (n-C14:0) -> AMP + Myristoyl-ACP (n-C14:0ACP) + Diphosphate  (cytosol)
   Genes: Gmet_0086 or Gmet_1613

43. 3-oxoacyl-[acyl-carrier-protein] synthase (n-C16:0), EC 2.3.1.41
   H+ + Malonyl-[acyl-carrier protein] + Myristoyl-ACP (n-C14:0ACP) -> 3-Oxohexadecanoyl-[acyl-carrier protein] + acyl carrier protein + CO2  (cytosol)
   Genes: Gmet_1695 or Gmet_1603 or Gmet_1599 or Gmet_3272

44. acyl-[acyl-carrier-protein] synthetase  (n-C14:1), EC 6.2.1.20
   acyl carrier protein + ATP + tetradecenoate (n-C14:1) -> AMP + Diphosphate + cis-tetradec-7-enoyl-[acyl-carrier protein] (n-C14:1)  (cytosol)
   Genes: Gmet_0086 or Gmet_1613

45. 3-oxoacyl-[acyl-carrier-protein] synthase (n-C16:1), EC 2.3.1.41
   H+ + Malonyl-[acyl-carrier protein] + cis-tetradec-7-enoyl-[acyl-carrier protein] (n-C14:1) -> 3-oxo-cis-palm-9-eoyl-[acyl-carrier protein] + acyl carrier protein + CO2  (cytosol)
   Genes: Gmet_1695 or Gmet_1603 or Gmet_1599 or Gmet_3272

46. acyl-[acyl-carrier-protein] synthetase  (n-C16:0), EC 6.2.1.20
   acyl carrier protein + ATP + Hexadecanoate (n-C16:0) -> AMP + Palmitoyl-ACP (n-C16:0ACP) + Diphosphate  (cytosol)
   Genes: Gmet_0086 or Gmet_1613

47. 3-oxoacyl-[acyl-carrier-protein] synthase (n-C18:0), EC 2.3.1.41
   H+ + Malonyl-[acyl-carrier protein] + Palmitoyl-ACP (n-C16:0ACP) -> 3-Oxooctadecanoyl-[acyl-carrier protein] + acyl carrier protein + CO2  (cytosol)
   Genes: Gmet_1695 or Gmet_1603 or Gmet_1599 or Gmet_3272

48. acyl-[acyl-carrier-protein] synthetase  (n-C16:1), EC 6.2.1.20
   acyl carrier protein + ATP + Hexadecenoate (n-C16:1) -> AMP + cis-hexadec-9-enoyl-[acyl-carrier protein] (n-C16:1) + Diphosphate  (cytosol)
   Genes: Gmet_0086 or Gmet_1613

49. 3-oxoacyl-[acyl-carrier-protein] synthase (n-C18:1), EC 2.3.1.41
   H+ + cis-hexadec-9-enoyl-[acyl-carrier protein] (n-C16:1) + Malonyl-[acyl-carrier protein] -> 3-oxo-cis-vacc-11-enoyl-[acyl-carrier protein] + acyl carrier protein + CO2  (cytosol)
   Genes: Gmet_1695 or Gmet_1603 or Gmet_1599 or Gmet_3272

50. acyl-[acyl-carrier-protein] synthetase  (n-C18:1), EC 6.2.1.20
   acyl carrier protein + ATP + octadecenoate (n-C18:1) -> AMP + cis-octadec-11-enoyl-[acyl-carrier protein] (n-C18:1) + Diphosphate  (cytosol)
   Genes: Gmet_0086 or Gmet_1613

51. acyl-[acyl-carrier-protein] synthetase  (n-C18:0), EC 6.2.1.20
   acyl carrier protein + ATP + octadecanoate (n-C18:0) -> AMP + Octadecanoyl-ACP (n-C18:0ACP) + Diphosphate  (cytosol)
   Genes: Gmet_1613 or Gmet_0086

52. acyl-[acyl-carrier-protein] synthetase  (n-C12:0), EC 6.2.1.20
   acyl carrier protein + ATP + Dodecanoate (n-C12:0) -> AMP + Dodecanoyl-ACP (n-C12:0ACP) + Diphosphate  (cytosol)
   Genes: Gmet_1613 or Gmet_0086

53. 3-oxoacyl-[acyl-carrier-protein] synthase (n-C14:0), EC 2.3.1.41
   Dodecanoyl-ACP (n-C12:0ACP) + H+ + Malonyl-[acyl-carrier protein] -> 3-Oxotetradecanoyl-[acyl-carrier protein] + acyl carrier protein + CO2  (cytosol)
   Genes: Gmet_1695 or Gmet_1603 or Gmet_1599 or Gmet_3272

54. acyl-[acyl-carrier-protein] synthetase  (n-C10:0), EC 6.2.1.20
   acyl carrier protein + ATP + Decanoate (n-C10:0) -> AMP + Decanoyl-ACP (n-C10:0ACP) + Diphosphate  (cytosol)
   Genes: Gmet_1613 or Gmet_0086

55. fatty-acyl-ACP hydrolase, EC 3.1.2.14
   Decanoyl-ACP (n-C10:0ACP) + H2O -> acyl carrier protein + Decanoate (n-C10:0) + H+  (cytosol)
   Genes: Gmet_2389

56. acyl-[acyl-carrier-protein] synthetase  (n-C8:0), EC 6.2.1.20
   acyl carrier protein + ATP + octanoate (n-C8:0) -> AMP + Octanoyl-ACP (n-C8:0ACP) + Diphosphate  (cytosol)
   Genes: Gmet_1613 or Gmet_0086

57. 3-oxoacyl-[acyl-carrier-protein] synthase (n-C10:0), EC 2.3.1.41
   H+ + Malonyl-[acyl-carrier protein] + Octanoyl-ACP (n-C8:0ACP) -> 3-Oxodecanoyl-[acyl-carrier protein] + acyl carrier protein + CO2  (cytosol)
   Genes: Gmet_1695 or Gmet_1603 or Gmet_1599 or Gmet_3272

58. Acetyl-CoA ACP transacylase, EC 2.3.1.38
   acyl carrier protein + Acetyl-CoA <-> Acetyl-ACP + CoA  (cytosol)
   Genes: Gmet_1695 or Gmet_1603 or Gmet_1599 or Gmet_3272

59. beta-ketoacyl-ACP synthase, EC 2.3.1.41
   Acetyl-ACP + H+ + Malonyl-[acyl-carrier protein] -> acyl carrier protein + Acetoacetyl-ACP + CO2  (cytosol)
   Genes: Gmet_1695 or Gmet_1603 or Gmet_1599 or Gmet_3272

60. Malonyl-CoA-ACP transacylase, EC 2.3.1.39
   acyl carrier protein + Malonyl-CoA <-> CoA + Malonyl-[acyl-carrier protein]  (cytosol)
   Genes: Gmet_1600 or Gmet_1691

61. 3-oxoacyl-[acyl-carrier-protein] synthase (n-C12:1), EC 2.3.1.41
   cis-dec-3-enoyl-[acyl-carrier protein] (n-C10:1) + H+ + Malonyl-[acyl-carrier protein] -> 3-oxo-cis-dodec-5-enoyl-[acyl-carrier protein] + acyl carrier protein + CO2  (cytosol)
   Genes: Gmet_1695 or Gmet_1603 or Gmet_1599 or Gmet_3272

62. 3-oxoacyl-[acyl-carrier-protein] reductase (n-C12:1), EC 1.1.1.100
   3-oxo-cis-dodec-5-enoyl-[acyl-carrier protein] + H+ + NADPH -> (R)-3-hydroxy-cis-dodec-5-enoyl-[acyl-carrier protein] + NADP+  (cytosol)
   Genes: Gmet_1694 or Gmet_1601

63. 3-hydroxyacyl-[acyl-carrier-protein] dehydratase (n-C12:1), EC 4.2.1.61
   (R)-3-hydroxy-cis-dodec-5-enoyl-[acyl-carrier protein] -> H2O + trans-3-cis-5-dodecenoyl-[acyl-carrier protein]  (cytosol)
   Genes: Gmet_2354 or Gmet_1697

64. enoyl-[acyl-carrier-protein] reductase (NADH) (n-C12:1), EC 1.3.1.9
   H+ + NADH + trans-3-cis-5-dodecenoyl-[acyl-carrier protein] -> cis-dodec-5-enoyl-[acyl-carrier protein] (n-C12:1) + NAD+  (cytosol)
   Genes: Gmet_2558

65. 3-oxoacyl-[acyl-carrier-protein] synthase (n-C14:1), EC 2.3.1.41
   cis-dodec-5-enoyl-[acyl-carrier protein] (n-C12:1) + H+ + Malonyl-[acyl-carrier protein] -> 3-oxo-cis-myristol-7-eoyl-[acyl-carrier protein] + acyl carrier protein + CO2  (cytosol)
   Genes: Gmet_1695 or Gmet_1603 or Gmet_1599 or Gmet_3272

66. 3-oxoacyl-[acyl-carrier-protein] reductase (n-C14:1), EC 1.1.1.100
   3-oxo-cis-myristol-7-eoyl-[acyl-carrier protein] + H+ + NADPH -> (R)-3-hydroxy-cis-myristol-7-eoyl-[acyl-carrier protein] + NADP+  (cytosol)
   Genes: Gmet_1694 or Gmet_1601

67. 3-hydroxyacyl-[acyl-carrier-protein] dehydratase (n-C14:1), EC 4.2.1.61
   (R)-3-hydroxy-cis-myristol-7-eoyl-[acyl-carrier protein] -> H2O + trans-3-cis-7-myristoleoyl-[acyl-carrier protein]  (cytosol)
   Genes: Gmet_2354 or Gmet_1697

68. enoyl-[acyl-carrier-protein] reductase (NADH) (n-C14:1), EC 1.3.1.9
   H+ + NADH + trans-3-cis-7-myristoleoyl-[acyl-carrier protein] -> NAD+ + cis-tetradec-7-enoyl-[acyl-carrier protein] (n-C14:1)  (cytosol)
   Genes: Gmet_2558

69. fatty-acyl-ACP hydrolase, EC 3.1.2.14
   H2O + cis-tetradec-7-enoyl-[acyl-carrier protein] (n-C14:1) -> acyl carrier protein + H+ + tetradecenoate (n-C14:1)  (cytosol)
   Genes: Gmet_2389

70. enoyl-[acyl-carrier-protein] reductase (NADPH) (n-C14:1), EC 1.3.1.10
   H+ + NADPH + trans-3-cis-7-myristoleoyl-[acyl-carrier protein] -> NADP+ + cis-tetradec-7-enoyl-[acyl-carrier protein] (n-C14:1)  (cytosol)
   Genes: Gmet_2558

71. enoyl-[acyl-carrier-protein] reductase (NADPH) (n-C12:1), EC 1.3.1.10
   H+ + NADPH + trans-3-cis-5-dodecenoyl-[acyl-carrier protein] -> cis-dodec-5-enoyl-[acyl-carrier protein] (n-C12:1) + NADP+  (cytosol)
   Genes: Gmet_2558

72. 3-oxoacyl-[acyl-carrier-protein] synthase (n-C6:0), EC 2.3.1.41
   Butyryl-ACP (n-C4:0ACP) + H+ + Malonyl-[acyl-carrier protein] -> 3-Oxohexanoyl-[acyl-carrier protein] + acyl carrier protein + CO2  (cytosol)
   Genes: Gmet_1695 or Gmet_1603 or Gmet_1599 or Gmet_3272

73. 3-oxoacyl-[acyl-carrier-protein] reductase (n-C6:0), EC 1.1.1.100
   3-Oxohexanoyl-[acyl-carrier protein] + H+ + NADPH <-> (R)-3-Hydroxyhexanoyl-[acyl-carrier protein] + NADP+  (cytosol)
   Genes: Gmet_1694 or Gmet_1601

74. 3-hydroxyacyl-[acyl-carrier-protein] dehydratase (n-C6:0), EC 4.2.1.58
   (R)-3-Hydroxyhexanoyl-[acyl-carrier protein] -> H2O + trans-Hex-2-enoyl-[acyl-carrier protein]  (cytosol)
   Genes: Gmet_2354 or Gmet_1697

75. enoyl-[acyl-carrier-protein] reductase (NADH) (n-C6:0), EC 1.3.1.9
   H+ + NADH + trans-Hex-2-enoyl-[acyl-carrier protein] -> Hexanoyl-ACP (n-C6:0ACP) + NAD+  (cytosol)
   Genes: Gmet_2558

76. 3-oxoacyl-[acyl-carrier-protein] synthase (n-C8:0), EC 2.3.1.41
   H+ + Hexanoyl-ACP (n-C6:0ACP) + Malonyl-[acyl-carrier protein] -> 3-Oxooctanoyl-[acyl-carrier protein] + acyl carrier protein + CO2  (cytosol)
   Genes: Gmet_1695 or Gmet_1603 or Gmet_1599 or Gmet_3272

77. 3-oxoacyl-[acyl-carrier-protein] reductase (n-C8:0), EC 1.1.1.100
   3-Oxooctanoyl-[acyl-carrier protein] + H+ + NADPH <-> (R)-3-Hydroxyoctanoyl-[acyl-carrier protein] + NADP+  (cytosol)
   Genes: Gmet_1694 or Gmet_1601

78. 3-hydroxyacyl-[acyl-carrier-protein] dehydratase (n-C8:0), EC 4.2.1.58
   (R)-3-Hydroxyoctanoyl-[acyl-carrier protein] -> H2O + trans-Oct-2-enoyl-[acyl-carrier protein]  (cytosol)
   Genes: Gmet_2354 or Gmet_1697

79. enoyl-[acyl-carrier-protein] reductase (NADH) (n-C8:0), EC 1.3.1.9
   H+ + NADH + trans-Oct-2-enoyl-[acyl-carrier protein] -> NAD+ + Octanoyl-ACP (n-C8:0ACP)  (cytosol)
   Genes: Gmet_2558

80. fatty-acyl-ACP hydrolase, EC 3.1.2.14
   H2O + Octanoyl-ACP (n-C8:0ACP) -> acyl carrier protein + H+ + octanoate (n-C8:0)  (cytosol)
   Genes: Gmet_2389

81. enoyl-[acyl-carrier-protein] reductase (NADPH) (n-C8:0), EC 1.3.1.10
   H+ + NADPH + trans-Oct-2-enoyl-[acyl-carrier protein] -> NADP+ + Octanoyl-ACP (n-C8:0ACP)  (cytosol)
   Genes: Gmet_2558

82. enoyl-[acyl-carrier-protein] reductase (NADPH) (n-C6:0), EC 1.3.1.10
   H+ + NADPH + trans-Hex-2-enoyl-[acyl-carrier protein] -> Hexanoyl-ACP (n-C6:0ACP) + NADP+  (cytosol)
   Genes: Gmet_2558

83. beta-ketoacyl-ACP synthase (2), EC 2.3.1.180
   Acetyl-CoA + H+ + Malonyl-[acyl-carrier protein] -> Acetoacetyl-ACP + CO2 + CoA  (cytosol)
   Genes: Gmet_1695 or Gmet_1603 or Gmet_1599 or Gmet_3272

84. 3-oxoacyl-[acyl-carrier-protein] reductase (n-C4:0), EC 1.1.1.100
   Acetoacetyl-ACP + H+ + NADPH <-> (3R)-3-Hydroxyacyl-[acyl-carrier protein] + NADP+  (cytosol)
   Genes: Gmet_1694 or Gmet_1601

85. 3-hydroxyacyl-[acyl-carrier-protein] dehydratase (n-C4:0), EC 4.2.1.58
   (3R)-3-Hydroxyacyl-[acyl-carrier protein] -> But-2-enoyl-[acyl-carrier protein] + H2O  (cytosol)
   Genes: Gmet_2354 or Gmet_1697

86. enoyl-[acyl-carrier-protein] reductase (NADH) (n-C4:0), EC 1.3.1.9
   But-2-enoyl-[acyl-carrier protein] + H+ + NADH -> Butyryl-ACP (n-C4:0ACP) + NAD+  (cytosol)
   Genes: Gmet_2558

87. enoyl-[acyl-carrier-protein] reductase (NADPH) (n-C4:0), EC 1.3.1.10
   But-2-enoyl-[acyl-carrier protein] + H+ + NADPH -> Butyryl-ACP (n-C4:0ACP) + NADP+  (cytosol)
   Genes: Gmet_2558

88. Malonyl-ACP decarboxylase, EC 2.3.1, 4.1.1.87
   H+ + Malonyl-[acyl-carrier protein] -> Acetyl-ACP + CO2  (cytosol)
   Genes: Gmet_1695 or Gmet_1603 or Gmet_1599 or Gmet_3272

89. 3-oxoacyl-[acyl-carrier-protein] reductase (n-C10:0), EC 1.1.1.100
   3-Oxodecanoyl-[acyl-carrier protein] + H+ + NADPH <-> (R)-3-Hydroxydecanoyl-[acyl-carrier protein] + NADP+  (cytosol)
   Genes: Gmet_1694 or Gmet_1601

90. 3-oxoacyl-[acyl-carrier-protein] reductase (n-C14:0), EC 1.1.1.100
   3-Oxotetradecanoyl-[acyl-carrier protein] + H+ + NADPH <-> (R)-3-Hydroxytetradecanoyl-[acyl-carrier protein] + NADP+  (cytosol)
   Genes: Gmet_1694 or Gmet_1601

91. 3-hydroxyacyl-[acyl-carrier-protein] dehydratase (n-C14:0), EC 4.2.1.61
   (R)-3-Hydroxytetradecanoyl-[acyl-carrier protein] -> H2O + trans-Tetradec-2-enoyl-[acyl-carrier protein]  (cytosol)
   Genes: Gmet_2354 or Gmet_1697

92. enoyl-[acyl-carrier-protein] reductase (NADH) (n-C14:0), EC 1.3.1.9
   H+ + NADH + trans-Tetradec-2-enoyl-[acyl-carrier protein] -> Myristoyl-ACP (n-C14:0ACP) + NAD+  (cytosol)
   Genes: Gmet_2558

93. fatty-acyl-ACP hydrolase, EC 3.1.2.14
   H2O + Myristoyl-ACP (n-C14:0ACP) -> acyl carrier protein + H+ + tetradecanoate (n-C14:0)  (cytosol)
   Genes: Gmet_2389

94. enoyl-[acyl-carrier-protein] reductase (NADPH) (n-C14:0), EC 1.3.1.10
   H+ + NADPH + trans-Tetradec-2-enoyl-[acyl-carrier protein] -> Myristoyl-ACP (n-C14:0ACP) + NADP+  (cytosol)
   Genes: Gmet_2558

95. fatty-acyl-ACP hydrolase, EC 3.1.2.14
   Dodecanoyl-ACP (n-C12:0ACP) + H2O -> acyl carrier protein + Dodecanoate (n-C12:0) + H+  (cytosol)
   Genes: Gmet_2389

96. 3-oxoacyl-[acyl-carrier-protein] reductase (n-C18:1), EC 1.1.1.100
   3-oxo-cis-vacc-11-enoyl-[acyl-carrier protein] + H+ + NADPH -> (R)-3-hydroxy-cis-vacc-11-enoyl-[acyl-carrier protein] + NADP+  (cytosol)
   Genes: Gmet_1694 or Gmet_1601

97. 3-hydroxyacyl-[acyl-carrier-protein] dehydratase (n-C18:1), EC 4.2.1.61
   (R)-3-hydroxy-cis-vacc-11-enoyl-[acyl-carrier protein] -> H2O + trans-3-cis-11-vacceoyl-[acyl-carrier protein]  (cytosol)
   Genes: Gmet_2354 or Gmet_1697

98. enoyl-[acyl-carrier-protein] reductase (NADH) (n-C18:1), EC 1.3.1.9
   H+ + NADH + trans-3-cis-11-vacceoyl-[acyl-carrier protein] -> NAD+ + cis-octadec-11-enoyl-[acyl-carrier protein] (n-C18:1)  (cytosol)
   Genes: Gmet_2558

99. enoyl-[acyl-carrier-protein] reductase (NADPH) (n-C18:1), EC 1.3.1.10
   H+ + NADPH + trans-3-cis-11-vacceoyl-[acyl-carrier protein] -> NADP+ + cis-octadec-11-enoyl-[acyl-carrier protein] (n-C18:1)  (cytosol)
   Genes: Gmet_2558

100. fatty-acyl-ACP hydrolase, EC 3.1.2.14
   H2O + cis-hexadec-9-enoyl-[acyl-carrier protein] (n-C16:1) -> acyl carrier protein + H+ + Hexadecenoate (n-C16:1)  (cytosol)
   Genes: Gmet_2389

101. 3-oxoacyl-[acyl-carrier-protein] reductase (n-C18:0), EC 1.1.1.100
   3-Oxooctadecanoyl-[acyl-carrier protein] + H+ + NADPH <-> (R)-3-Hydroxyoctadecanoyl-[acyl-carrier protein] + NADP+  (cytosol)
   Genes: Gmet_1694 or Gmet_1601

102. 3-hydroxyacyl-[acyl-carrier-protein] dehydratase (n-C18:0), EC 4.2.1.61
   (R)-3-Hydroxyoctadecanoyl-[acyl-carrier protein] -> H2O + trans-octadec-2-enoyl-[acyl-carrier protein]  (cytosol)
   Genes: Gmet_2354 or Gmet_1697

103. enoyl-[acyl-carrier-protein] reductase (NADH) (n-C18:0), EC 1.3.1.9
   H+ + NADH + trans-octadec-2-enoyl-[acyl-carrier protein] -> NAD+ + Octadecanoyl-ACP (n-C18:0ACP)  (cytosol)
   Genes: Gmet_2558

104. enoyl-[acyl-carrier-protein] reductase (NADPH) (n-C18:0), EC 1.3.1.10
   H+ + NADPH + trans-octadec-2-enoyl-[acyl-carrier protein] -> NADP+ + Octadecanoyl-ACP (n-C18:0ACP)  (cytosol)
   Genes: Gmet_2558

105. fatty-acyl-ACP hydrolase, EC 3.1.2.14
   H2O + Palmitoyl-ACP (n-C16:0ACP) -> acyl carrier protein + H+ + Hexadecanoate (n-C16:0)  (cytosol)
   Genes: Gmet_2389

106. 3-oxoacyl-[acyl-carrier-protein] reductase (n-C16:1), EC 1.1.1.100
   3-oxo-cis-palm-9-eoyl-[acyl-carrier protein] + H+ + NADPH -> (R)-3-hydroxy-cis-palm-9-eoyl-[acyl-carrier protein] + NADP+  (cytosol)
   Genes: Gmet_1694 or Gmet_1601

107. 3-hydroxyacyl-[acyl-carrier-protein] dehydratase (n-C16:1), EC 4.2.1.61
   (R)-3-hydroxy-cis-palm-9-eoyl-[acyl-carrier protein] -> H2O + trans-3-cis-9-palmitoleoyl-[acyl-carrier protein]  (cytosol)
   Genes: Gmet_2354 or Gmet_1697

108. enoyl-[acyl-carrier-protein] reductase (NADH) (n-C16:1), EC 1.3.1.9
   H+ + NADH + trans-3-cis-9-palmitoleoyl-[acyl-carrier protein] -> cis-hexadec-9-enoyl-[acyl-carrier protein] (n-C16:1) + NAD+  (cytosol)
   Genes: Gmet_2558

109. enoyl-[acyl-carrier-protein] reductase (NADPH) (n-C16:1), EC 1.3.1.10
   H+ + NADPH + trans-3-cis-9-palmitoleoyl-[acyl-carrier protein] -> cis-hexadec-9-enoyl-[acyl-carrier protein] (n-C16:1) + NADP+  (cytosol)
   Genes: Gmet_2558

110. 3-oxoacyl-[acyl-carrier-protein] reductase (n-C16:0), EC 1.1.1.100
   3-Oxohexadecanoyl-[acyl-carrier protein] + H+ + NADPH <-> R-3-hydroxypalmitoyl-[acyl-carrier protein] + NADP+  (cytosol)
   Genes: Gmet_1694 or Gmet_1601

111. 3-hydroxyacyl-[acyl-carrier-protein] dehydratase (n-C16:0), EC 4.2.1.61
   R-3-hydroxypalmitoyl-[acyl-carrier protein] -> H2O + trans-Hexadec-2-enoyl-[acyl-carrier protein]  (cytosol)
   Genes: Gmet_2354 or Gmet_1697

112. enoyl-[acyl-carrier-protein] reductase (NADH) (n-C16:0), EC 1.3.1.9
   H+ + NADH + trans-Hexadec-2-enoyl-[acyl-carrier protein] -> NAD+ + Palmitoyl-ACP (n-C16:0ACP)  (cytosol)
   Genes: Gmet_2558

113. enoyl-[acyl-carrier-protein] reductase (NADPH) (n-C16:0), EC 1.3.1.10
   H+ + NADPH + trans-Hexadec-2-enoyl-[acyl-carrier protein] -> NADP+ + Palmitoyl-ACP (n-C16:0ACP)  (cytosol)
   Genes: Gmet_2558

114. 3-oxoacyl-[acyl-carrier-protein] reductase (n-C12:0), EC 1.1.1.100
   3-Oxododecanoyl-[acyl-carrier protein] + H+ + NADPH <-> (R)-3-Hydroxydodecanoyl-[acyl-carrier protein] + NADP+  (cytosol)
   Genes: Gmet_1694 or Gmet_1601

115. 3-hydroxyacyl-[acyl-carrier-protein] dehydratase (n-C12:0), EC 4.2.1.61
   (R)-3-Hydroxydodecanoyl-[acyl-carrier protein] -> H2O + trans-Dodec-2-enoyl-[acyl-carrier protein]  (cytosol)
   Genes: Gmet_2354 or Gmet_1697

116. enoyl-[acyl-carrier-protein] reductase (NADH) (n-C12:0), EC 1.3.1.9
   H+ + NADH + trans-Dodec-2-enoyl-[acyl-carrier protein] -> Dodecanoyl-ACP (n-C12:0ACP) + NAD+  (cytosol)
   Genes: Gmet_2558

117. enoyl-[acyl-carrier-protein] reductase (NADPH) (n-C12:0), EC 1.3.1.10
   H+ + NADPH + trans-Dodec-2-enoyl-[acyl-carrier protein] -> Dodecanoyl-ACP (n-C12:0ACP) + NADP+  (cytosol)
   Genes: Gmet_2558

118. enoyl-[acyl-carrier-protein] reductase (NADPH) (n-C10:0), EC 1.3.1.10
   H+ + NADPH + trans-Dec-2-enoyl-[acyl-carrier protein] -> Decanoyl-ACP (n-C10:0ACP) + NADP+  (cytosol)
   Genes: Gmet_2558

119. trans-2-decenoyl-ACP isomerase
   trans-Dec-2-enoyl-[acyl-carrier protein] <-> cis-dec-3-enoyl-[acyl-carrier protein] (n-C10:1)  (cytosol)
   Genes: Gmet_2354 or Gmet_1697

Genes: Gmet_2354, Gmet_1697, Gmet_1694, Gmet_1601, Gmet_1695, Gmet_1603, Gmet_1599, Gmet_3272, Gmet_0086, Gmet_1613, Gmet_1505, Gmet_2161, Gmet_0415, Gmet_1535, Gmet_2558, Gmet_2389, Gmet_0103, Gmet_0924, Gmet_1159, Gmet_1312, Gmet_1487, Gmet_0104, Gmet_0547, Gmet_1488, Gmet_1311, Gmet_3178, Gmet_1104, Gmet_1600, Gmet_1691, Gmet_0409, Gmet_1886, Gmet_3529, Gmet_0925, Gmet_2472, Gmet_2473, Gmet_0407, Gmet_1994, Gmet_1489, Gmet_1504, Gmet_0382, Gmet_0412, Gmet_0410, Gmet_0413, Gmet_0414, Gmet_3133, Gmet_0690, Gmet_1430, Gmet_0408

Subsystem: Cell Envelope Biosynthesis